MNXR196129: 5'-deoxy-5-fluorouridine:phosphate deoxy-alpha-D-ribosyltransferase

Reaction: 5-fluorouracil + 5-deoxy-alpha-D-ribose 1-phosphate = doxifluridine + phosphate
Mass and charge balanced.
Compounds:
- 5-fluorouracil (MNXM1368741; chebi:46345), C4H3FN2O2, charge 0, SMILES O=C1NC=C(F)C(=O)N1
- 5-deoxy-alpha-D-ribose 1-phosphate (MNXM5554; chebi:58749), C5H9O7P, charge -2, SMILES C[C@H]1O[C@H](OP(=O)([O-])[O-])[C@H](O)[C@@H]1O
- doxifluridine (MNXM6908; chebi:31521), C9H11FN2O5, charge 0, SMILES C[C@H]1O[C@@H](N2C=C(F)C(=O)NC2=O)[C@H](O)[C@@H]1O
- phosphate (MNXM9; chebi:43474), HO4P, charge -2, SMILES [H]OP(=O)([O-])[O-]
EC numbers: 2.4.2.4 (thymidine phosphorylase)

The same reaction in each source database:
- KEGG R08222 (5'-deoxy-5-fluorouridine:phosphate deoxy-alpha-D-ribosyltransferase): 5'-Deoxy-5-fluorouridine + Orthophosphate <=> 5-FU + 5-Deoxyribose-1-phosphate
